Potential regulatory elements

Organism: Bacillus subtilis 168
Source: SubtiWiki functional category

Genes and their functions:
- ypzE (BSU_23060): unknown
- yqzL (BSU_25289): unknown
- ytzK (BSU_29679): unknown

Parent categories: Groups of genes > Strongly expressed understudied proteins
